Rag2 (MGI:MGI:97849)
GO-CAM causal activity model. Organism: Mus musculus.

Annotated activities:
- Rag2 acts causally upstream of or within B cell lineage commitment (occurs in thymus; results in commitment to B cell) [PMID 8788039]
- Rag2 acts causally upstream of or within positive regulation of organ growth [PMID 9252127]
- Rag2 acts causally upstream of or within T cell lineage commitment (occurs in T cell; occurs in spleen) [PMID 8788039]
- Rag2 acts causally upstream of or within V(D)J recombination (occurs in fibroblast) [PMID 2360047]
- Rag2 acts causally upstream of or within DNA recombination [PMID 12606021]
- Rag2 acts causally upstream of or within B cell homeostatic proliferation (occurs in spleen) [PMID 9052834]
- Rag2 acts causally upstream of or within B cell lineage commitment (occurs in bone marrow; results in commitment to B cell) [PMID 8788039]
- Rag2 acts causally upstream of or within T cell differentiation (results in acquisition of features of T cell) [PMID 11980719]
- Rag2 acts causally upstream of or within defense response to bacterium [PMID 14766966]
- Rag2 acts causally upstream of or within T cell differentiation [PMID 14595002]
- Rag2 acts causally upstream of or within B cell lineage commitment (occurs in spleen; results in commitment to B cell) [PMID 8788039]
- Rag2 acts causally upstream of or within B cell differentiation (results in acquisition of features of B cell) [PMID 11980719]
- Rag2 acts causally upstream of or within T cell lineage commitment (occurs in T cell; occurs in thymus) [PMID 8788039]
- Rag2 acts causally upstream of or within B cell homeostatic proliferation (occurs in bone marrow) [PMID 9052834]
- Rag2 acts causally upstream of or within B cell differentiation [PMID 14595002]
- Rag2 acts causally upstream of or within T cell lineage commitment (occurs in T cell; occurs in bone marrow) [PMID 8788039]
- Rag2 acts causally upstream of or within T cell differentiation in thymus (results in acquisition of features of DN2 thymocyte) [PMID 9875844]